ALG3: pathway-derived functional interactions
Reactome functional interaction network. Organism: Homo sapiens.

- ALG3 is acted on by [activation] MPDU1.